Kinetic measurements of one enzymatic reaction
Medicago sativa: naringenin-chalcone synthase (EC 2.3.1.74), CHS2 (P30074). Source: Expanding the biosynthetic repertoire of plant type III polyketide synthases by altering starter molecule specificity (PMID 11959984).
  forward direction; recombinant; pH 7, 25 °C; kcat/Km(Benzoyl-CoA) 1.311e+04 M^-1 s^-1, concentration(Malonyl-CoA) 0.0005 M, Km(Benzoyl-CoA) 2.2e-06 M, kcat 0.02883 s^-1, concentration(Benzoyl-CoA) 5e-07 to 0.00018 M
  forward direction
Ruta graveolens: acridone synthase (EC 2.3.1.159), ACS2 (Q9FSC0). Source: Expanding the biosynthetic repertoire of plant type III polyketide synthases by altering starter molecule specificity (PMID 11959984).
  forward direction; recombinant; pH 7, 25 °C; concentration(Benzoyl-CoA) 5e-07 to 0.00018 M, kcat 0.009167 s^-1, kcat/Km(Benzoyl-CoA) 590 M^-1 s^-1, concentration(Malonyl-CoA) 0.0005 M, Km(Benzoyl-CoA) 1.56e-05 M

Reaction: 3 Malonyl-CoA + Benzoyl-CoA <-> Unknown + 4 Coenzyme A + 3 CO2 (SABIO-RK)